superpathway of chorismate metabolism

68 reactions in ModelSEED biochemistry, ordered through shared intermediates.

1. GTP 7,8-8,9-dihydrolase (rxn00299): H2O + GTP => Formate + H+ + 7,8-Dihydroneopterin 3'-triphosphate. EC 3.5.4.16
2. R04638 (rxn03173): H2O + 7,8-Dihydroneopterin 3'-triphosphate => PPi + H+ + Dihydroneopterin phosphate. EC 3.6.1.-, 3.6.1.67; dG'0 -9.5 +/- 1.6 kcal/mol (dGPredictor)
3. R04621 (rxn03168): H2O + Dihydroneopterin phosphate => Phosphate + Dihydroneopterin. EC 3.6.1.-; dG'0 -3.6 +/- 0.3 kcal/mol (eQuilibrator)
4. 2-amino-4-hydroxy-6-(D-erythro-1,2,3-trihydroxypropyl)-7,8-dihydropteridine glycolaldehyde-lyase (rxn02504): Dihydroneopterin <=> Glycolaldehyde + 6-hydroxymethyl dihydropterin. EC 4.1.2.25
5. ATP:2-amino-4-hydroxy-6-hydroxymethyl-7,8-dihydropteridine 6'-pyrophosphotransferase (rxn02503): ATP + 6-hydroxymethyl dihydropterin <=> AMP + H+ + 2-Amino-4-hydroxy-6-hydroxymethyl-7-8-dihydropteridinediphosphate. EC 2.7.6.3
6. 2-amino-4-hydroxy-6-hydroxymethyl-7,8-dihydropteridine-diphosphate:4-aminobenzoate 2-amino-4-hydroxydihydropteridine-6-methenyltransferase (rxn02201): ABEE + 2-Amino-4-hydroxy-6-hydroxymethyl-7-8-dihydropteridinediphosphate => PPi + Dihydropteroate. EC 2.5.1.15
7. 7,8-dihydropteroate:L-glutamate ligase (ADP-forming) (rxn01603): ATP + L-Glutamate + Dihydropteroate <=> ADP + Phosphate + H+ + Dihydrofolate. EC 6.3.2.12, 6.3.2.17
8. 5,6,7,8-tetrahydrofolate:NADP+ oxidoreductase (rxn00686): NADP + Tetrahydrofolate <=> NADPH + H+ + Dihydrofolate. EC 1.5.1.3; dG'0 4.5 +/- 1.5 kcal/mol (openTECR)
9. ENTF-RXN.c (rxn00418): ATP + L-Serine + H+ <=> PPi + (L-Seryl)adenylate. EC 2.7.7.-
10. unnamed reaction (rxn45087): (L-Seryl)adenylate + ACP <=> AMP + H+ + Seryl-EntF
11. unnamed reaction (rxn42265): 2,3-dihydroxybenzoate-VibB + Seryl-EntF <=> H+ + ACP
12. L-Phenylalanine:2-oxoglutarate aminotransferase (rxn00493): 2-Oxoglutarate + L-Phenylalanine <=> L-Glutamate + Phenylpyruvate. EC 2.6.1.1, 2.6.1.5, 2.6.1.57, 2.6.1.58, 2.6.1.9; dG'0 -0.0 +/- 0.0 kcal/mol (openTECR)
13. unnamed reaction (rxn47399): L-Glutamate => L-Glutamine + Chorismate. EC 2.6.1.85
14. Chorismate pyruvate-lyase (amino-accepting) (rxn00727): L-Glutamine + Chorismate => Pyruvate + L-Glutamate + H+ + Anthranilate. EC 4.1.3.27
15. N-(5-Phospho-D-ribosyl)anthranilate:pyrophosphate phosphoribosyl-transferase (rxn00791): Anthranilate + PRPP => PPi + N-5-phosphoribosyl-anthranilate. EC 2.4.2.18
16. N-(5-Phospho-beta-D-ribosyl)anthranilate ketol-isomerase (rxn02508): N-5-phosphoribosyl-anthranilate <=> 1-(2-carboxyphenylamino)-1-deoxyribulose 5-phosphate. EC 5.3.1.24; dG'0 -1.6 +/- 0.3 kcal/mol (eQuilibrator)
17. 1-(2-Carboxyphenylamino)-1-deoxy-D-ribulose-5-phosphate carboxy-lyase(cyclizing) (rxn02507): H+ + 1-(2-carboxyphenylamino)-1-deoxyribulose 5-phosphate => H2O + CO2 + Indoleglycerol phosphate. EC 4.1.1.48
18. (1S,2R)-1-C-(indol-3-yl)glycerol 3-phosphate D-glyceraldehyde-3-phosphate-lyase (rxn01682): Indoleglycerol phosphate <=> Glyceraldehyde3-phosphate + indol. EC 4.1.2.8, 4.2.1.20; dG'0 4.6 +/- 0.0 kcal/mol (openTECR)
19. L-serine hydro-lyase (adding indole; L-tryptophan-forming) (rxn00474): L-Serine + indol => H2O + L-Tryptophan. EC 4.2.1.122, 4.2.1.20; dG'0 -11.6 +/- 0.3 kcal/mol (eQuilibrator)
20. L-tyrosine:2-oxoglutarate aminotransferase (rxn00527): 2-Oxoglutarate + L-Tyrosine <=> L-Glutamate + p-hydroxyphenylpyruvate. EC 2.6.1.1, 2.6.1.5, 2.6.1.57, 2.6.1.9; dG'0 0.1 +/- 0.0 kcal/mol (openTECR)
21. chorismate:L-glutamine aminotransferase (rxn01257): L-Glutamine + Chorismate <=> L-Glutamate + ADC. EC 2.6.1.85
22. 4-amino-4-deoxychorismate pyruvate-lyase (rxn03841): ADC => Pyruvate + H+ + ABEE. EC 4.1.3.38
23. Isopentenyl-diphosphate delta3-delta2-isomerase (rxn00830): Isopentenyldiphosphate <=> DMAPP. EC 5.3.3.2; dG'0 -1.2 +/- 0.0 kcal/mol (openTECR)
24. GPPSYN-RXN (rxn01213): Isopentenyldiphosphate + DMAPP => PPi + Geranyldiphosphate. EC 2.5.1.1
25. Geranyl-diphosphate:isopentenyl-diphosphate geranyltrans-transferase (rxn01466): Isopentenyldiphosphate + Geranyldiphosphate => PPi + Farnesyldiphosphate. EC 2.5.1.10
26. 3-octaprenyl-4-hydroxybenzoate carboxy-lyase (rxn03393): H+ + 3-Octaprenyl-4-hydroxybenzoate => CO2 + 2-Octaprenylphenol. EC 4.1.1.-
27. R04987 (rxn03394): NADPH + O2 + H+ + 2-Octaprenylphenol => H2O + NADP + 2-Octaprenyl-6-hydroxyphenol. EC 1.14.13.-
28. S-adenosyl-L-methionine:3-(all-trans-octaprenyl)benzene-1,2-diol 2-O-methyltransferase (rxn03395): S-Adenosyl-L-methionine + 2-Octaprenyl-6-hydroxyphenol <=> S-Adenosyl-homocysteine + H+ + 2-Octaprenyl-6-methoxyphenol. EC 2.1.1.222
29. 2-OCTAPRENYL-6-METHOXYPHENOL-HYDROX-RXN.c (rxn17394): NADPH + O2 + H+ + 2-Octaprenyl-6-methoxyphenol => H2O + NADP + 2-Octaprenyl-6-methoxy-1,4-benzoquinol. EC 1.14.13.-
30. 2-OCTAPRENYL-METHOXY-BENZOQ-METH-RXN.c (rxn09039): S-Adenosyl-L-methionine + 2-Octaprenyl-6-methoxy-1,4-benzoquinol <=> S-Adenosyl-homocysteine + H+ + 2-Octaprenyl3-methyl-6-methoxy- 1,4-benzoquinol. EC 2.1.1.201
31. 2-octaprenyl-3-methyl-6-methoxy-1,4-benzoquinol hydroxylase (rxn20472): O2 + 2-Octaprenyl3-methyl-6-methoxy- 1,4-benzoquinol + Donor-H2 <=> H2O + 2-Octaprenyl-3-methyl-5-hydroxy-6-methoxy-1,4-benzoquinone + Acceptor. EC 1.14.-.-, 1.14.99.60
32. 5-demethylubiquinone-8 methyltransferase (rxn40674): S-Adenosyl-L-methionine + H+ + 2-Octaprenyl-3-methyl-5-hydroxy-6-methoxy-1,4-benzoquinone <=> S-Adenosyl-homocysteine + Ubiquinol-8. EC 2.1.1.64
33. 5-demethylubiquinone-8 methyltransferase (rxn08353): S-Adenosyl-L-methionine + 2-Octaprenyl-3-methyl-5-hydroxy-6-methoxy-1,4-benzoquinol <=> S-Adenosyl-homocysteine + H+ + Ubiquinol-8. EC 2.1.1.64
34. ENTDB-RXN.c (rxn19670): CoA + APO-ENTB + Apo-Aryl-Carrier-Proteins <=> Adenosine 3-5-bisphosphate + ENTB-CPLX + Holo-Aryl-Carrier-Proteins
35. unnamed reaction (rxn40782): CoA + Myosin light chain <=> Adenosine 3-5-bisphosphate + H+ + ACP. EC 2.7.8.7
36. unnamed reaction (rxn41056): NADPH + H+ => NADP + Shikimate. EC 1.1.1.25
37. ATP:shikimate 3-phosphotransferase (rxn01739): ATP + Shikimate <=> ADP + H+ + 3-phosphoshikimate. EC 2.7.1.71; dG'0 -7.7 +/- 0.7 kcal/mol (eQuilibrator)
38. Phosphoenolpyruvate:3-phosphoshikimate 5-O-(1-carboxyvinyl)-transferase (rxn02476): Phosphoenolpyruvate + 3-phosphoshikimate <=> Phosphate + 5-O--1-Carboxyvinyl-3-phosphoshikimate. EC 2.5.1.19; dG'0 -3.2 +/- 0.6 kcal/mol (eQuilibrator)
39. 5-O-(1-Carboxyvinyl)-3-phosphoshikimate phosphate-lyase (chorismate-forming) (rxn01255): 5-O--1-Carboxyvinyl-3-phosphoshikimate => Phosphate + Chorismate. EC 4.2.3.5
40. chorismate pyruvate-lyase (4-hydroxybenzoate-forming) (rxn00966): Chorismate => Pyruvate + 4-Hydroxybenzoate. EC 4.1.3.40
41. unnamed reaction (rxn41508): NADP + THF-GLU-N <=> NADPH + H+ + DIHYDROFOLATE-GLU-N. EC 1.5.1.3
42. unnamed reaction (rxn43784): 3 DHB-Seryl-EntF <=> Enterobactin + 3 ACP
43. unnamed reaction (rxn44480): Phosphate => Phosphoenolpyruvate + 3-phosphoshikimate. EC 2.5.1.19
44. Phosphoenolpyruvate:D-erythrose-4-phosphate C-(1-carboxyvinyl)transferase (phosphate hydrolysing, 2-carboxy-2-oxoethyl-forming) (rxn01332): H2O + Phosphoenolpyruvate + D-Erythrose4-phosphate => Phosphate + DAHP. EC 2.5.1.54, 4.1.2.15; dG'0 -17.0 +/- 0.6 kcal/mol (eQuilibrator)
45. 2-Dehydro-3-deoxy-D-arabino-heptonate 7-phosphate phosphate-lyase (cyclyzing) (rxn02212): DAHP => Phosphate + 5-Dehydroquinate. EC 4.2.3.4
46. 3-Dehydroquinate hydro-lyase (rxn02213): 5-Dehydroquinate <=> H2O + 3-Dehydroshikimate. EC 4.2.1.10; dG'0 -1.3 +/- 0.5 kcal/mol (openTECR)
47. Shikimate:NADP+ 3-oxidoreductase (rxn01740): NADP + Shikimate <=> NADPH + H+ + 3-Dehydroshikimate. EC 1.1.1.25, 1.1.1.282; dG'0 1.4 +/- 0.5 kcal/mol (openTECR)
48. shikimate:NAD+ 3-oxidoreductase (rxn04662): NAD + Shikimate <=> NADH + H+ + 3-Dehydroshikimate. EC 1.1.1.-, 1.1.1.282; dG'0 3.6 +/- 0.4 kcal/mol (eQuilibrator)
49. unnamed reaction (rxn45134): (nothing) => Chorismate. EC 5.4.4.2
50. Chorismate pyruvatemutase (rxn01256): Chorismate => Prephenate. EC 5.4.99.5
51. prephenate hydro-lyase (decarboxylating; phenylpyruvate-forming) (rxn01000): H+ + Prephenate => H2O + CO2 + Phenylpyruvate. EC 4.2.1.51, 4.2.1.91
52. ATP:2,3-dihydroxybenzoate adenylyltransferase (rxn01093): ATP + H+ + 2,3-Dihydroxybenzoate <=> PPi + (2,3-Dihydroxybenzoyl)adenylate. EC 2.7.7.58
53. ENTG-RXN.c (rxn08420): 3 (2,3-Dihydroxybenzoyl)adenylate + 3 L-seryl-AMP <=> 6 AMP + 12 H+ + Enterobactin
54. 2,3-dihydro-2,3-dihydroxybenzoate:NAD+ oxidoreductase (rxn01094): NAD + 2,3-Dihydroxy-2,3-dihydrobenzoate => NADH + H+ + 2,3-Dihydroxybenzoate. EC 1.3.1.28
55. chorismate hydroxymutase (rxn01258): Chorismate <=> Isochorismate. EC 5.4.4.2, 5.4.99.6; dG'0 0.2 +/- 0.1 kcal/mol (openTECR)
56. Isochorismate pyruvate-hydrolase (rxn02177): H2O + Isochorismate => Pyruvate + 2,3-Dihydroxy-2,3-dihydrobenzoate. EC 3.3.2.1; dG'0 -10.5 +/- 0.7 kcal/mol (eQuilibrator)
57. Prephenate:NAD+ oxidoreductase(decarboxylating) (rxn01268): NAD + Prephenate => NADH + CO2 + p-hydroxyphenylpyruvate. EC 1.3.1.12
58. O-Succinylbenzoate:CoA ligase (AMP-forming) (rxn02831): ATP + CoA + Succinylbenzoate <=> PPi + AMP + Succinylbenzoyl-CoA. EC 6.2.1.26; dG'0 -3.2 +/- 1.6 kcal/mol (dGPredictor)
59. 4-(2-carboxyphenyl)-4-oxobutanoyl-CoA dehydratase (cyclizing) (rxn05024): H+ + Succinylbenzoyl-CoA => H2O + 1,4-Dihydroxy-2-naphthoyl-CoA. EC 4.1.3.36
60. 1,4-dihydroxy-2-naphthoyl-CoA hydrolase (rxn05023): H2O + 1,4-Dihydroxy-2-naphthoyl-CoA => CoA + H+ + 1-4-Dihydroxy-2-naphthoate. EC 3.1.2.28; dG'0 -6.9 +/- 0.4 kcal/mol (eQuilibrator)
61. 1,4-dihydroxy-2-naphthoate octaprenyltransferase (rxn08333): H+ + 1-4-Dihydroxy-2-naphthoate + Farnesylfarnesylgeraniol => CO2 + PPi + 2-Demethylmenaquinol 8. EC 2.5.1.74
62. ADOMET-DMK-METHYLTRANSFER-RXN.c (rxn08130): S-Adenosyl-L-methionine + 2-Demethylmenaquinol 8 <=> S-Adenosyl-homocysteine + H+ + Menaquinol 8. EC 2.1.1.163
63. (1R,6R)-6-hydroxy-2-succinylcyclohexa-2,4-diene-1-carboxylate hydrolyase (2-succinylbenzoate-forming) (rxn02832): SHCHC => H2O + Succinylbenzoate. EC 4.2.1.113
64. 2-succinyl-5-enolpyruvyl-6-hydroxy-3-cyclohexene-1-carboxylate synthase (rxn11702): 2-Oxoglutarate + H+ + Isochorismate <=> CO2 + 2-Succinyl-5-enolpyruvyl-6-hydroxy-3-cyclohexene-1-carboxylate. EC 2.2.1.9
65. 2-succinyl-6-hydroxy-2,4-cyclohexadiene-1-carboxylate synthase (rxn11703): 2-Succinyl-5-enolpyruvyl-6-hydroxy-3-cyclohexene-1-carboxylate => Pyruvate + SHCHC. EC 4.2.99.20
66. YdiB (rxn24538): Shikimate + NAD-P-OR-NOP <=> H+ + 3-Dehydroshikimate + NADH-P-OR-NOP. EC 1.1.1.282
67. unnamed reaction (rxn44286): Shikimate + NAD-P-OR-NOP <=> H+ + NADH-P-OR-NOP. EC 1.1.1.282
68. unnamed reaction (rxn45500): (2,3-Dihydroxybenzoyl)adenylate + ACP <=> AMP + 2 H+ + 2,3-dihydroxybenzoate-VibB

Contains: 2,3-dihydroxybenzoate biosynthesis; 2-carboxy-1,4-naphthoquinol biosynthesis; 3-dehydroquinate biosynthesis I; 4-aminobenzoate biosynthesis; 4-hydroxybenzoate biosynthesis II (bacteria); 4-hydroxyphenylpyruvate biosynthesis; 6-hydroxymethyl-dihydropterin diphosphate biosynthesis I; chorismate biosynthesis from 3-dehydroquinate; chorismate biosynthesis I; demethylmenaquinol-8 biosynthesis I; enterobactin biosynthesis; geranyl diphosphate biosynthesis; L-phenylalanine biosynthesis I; L-tryptophan biosynthesis; L-tyrosine biosynthesis I; menaquinol-8 biosynthesis; superpathway of aromatic amino acid biosynthesis; superpathway of demethylmenaquinol-8 biosynthesis I; superpathway of L-phenylalanine biosynthesis; superpathway of L-tryptophan biosynthesis; superpathway of L-tyrosine biosynthesis; superpathway of menaquinol-8 biosynthesis I; superpathway of tetrahydrofolate biosynthesis; superpathway of ubiquinol-8 biosynthesis (prokaryotic); tetrahydrofolate biosynthesis; trans, trans-farnesyl diphosphate biosynthesis; ubiquinol-8 biosynthesis (prokaryotic)